tetracycline and oxytetracycline biosynthesis (MetaCyc pathway; reactions matched in BKMS-react)

1. Anhydrotetracycline + Oxygen + NADPH + H+ <=> 5a,11a-Dehydrotetracycline + NADP+ + H2O
   enzyme: 5a,11a-dehydrotetracycline 5-monooxygenase (EC 1.14.13.234); anhydrotetracycline 6-monooxygenase (EC 1.14.13.38)
   note: natural substrates
   ids: KEGG R04060; MetaCyc ANHYDROTETRACYCLINE-MONOOXYGENASE-RXN; BRENDA BR40419,BS462256
2. tetracycline + oxidized coenzyme F420 = 5a,11a-dehydrotetracycline + reduced coenzyme F420
   enzyme: 5a,11a-dehydrotetracycline reductase (EC 1.3.98.4)
   note: natural substrates, generic, protein
   ids: KEGG R05459; MetaCyc RXN-17988; BRENDA BR51789
3. 6-methylpretetramide + NADPH + H+ + O2 = 4-hydroxy-6-methylpretetramide + NADP+ + H2O
   enzyme: 6-methylpretetramide 4-monooxygenase (EC 1.14.13.232)
   note: subsequently R05462; natural substrates
   ids: KEGG R05463; MetaCyc RXN-17981; BRENDA BR51807
4. S-adenosyl-L-methionine + 4-amino-4-de(dimethylamino)anhydrotetracycline = S-adenosyl-L-homocysteine + 4-methylamino-4-de(dimethylamino)anhydrotetracycline
   enzyme: 4-amino-anhydrotetracycline N4-methyltransferase (EC 2.1.1.335)
   note: natural substrates
   ids: KEGG R09191; MetaCyc RXN-17977; BRENDA BR51855
5. S-Adenosyl-L-methionine + 4-Methylamino-4-de(dimethylamino)anhydrotetracycline <=> S-Adenosyl-L-homocysteine + Anhydrotetracycline
   enzyme: 4-amino-anhydrotetracycline N4-methyltransferase (EC 2.1.1.335)
   note: natural substrates
   ids: MetaCyc RXN-17978; BRENDA BR51856
6. Oxytetracycline + Coenzyme F420 <=> 5a,11a-Dehydrooxytetracycline + Reduced coenzyme F420
   enzyme: 5a,11a-dehydrotetracycline reductase (EC 1.3.98.4)
   note: natural substrates, generic, protein
   ids: KEGG R09192; MetaCyc RXN-17975
7. aminated amino group donor + 4-dedimethylamino-4-oxoanhydrotetracycline = deaminated amino group donor + 4-amino-4-de(dimethylamino)anhydrotetracycline
   enzyme:  (EC 2.6.1.M2)
   note: natural substrates, generic
   ids: MetaCyc RXN-17979
8. 5a,11a-dehydrotetracycline + NADPH + H+ + O2 = 5a,11a-dehydrooxytetracycline + NADP+ + H2O
   enzyme: 5a,11a-dehydrotetracycline 5-monooxygenase (EC 1.14.13.234)
   note: natural substrates
   ids: KEGG R09198; MetaCyc RXN-17976; BRENDA BR51809
9. 4-hydroxy-6-methylpretetramide + NADPH + H+ + O2 = 4-de(dimethylamino)-4-oxoanhydrotetracycline + NADP+ + H2O
   enzyme: 4-hydroxy-6-methylpretetramide 12a-monooxygenase (EC 1.14.13.233)
   note: following after R05463; natural substrates
   ids: KEGG R05462; MetaCyc RXN-17980; BRENDA BR51808
Gene names in square brackets are Swiss-Prot proteins with that EC number.